3-Hydroxypicolinic acid
KEGG compound C18620

## Properties
* Formula: C6H5NO3
* Exact mass: 139.0269
* Mol weight: 139.1088

## Cross-references
* PubChem: 124489294
* ChEBI: 64342
* PDB-CCD: MHW[PDBj]
